Spatial Segregation of Phosphatidylinositol 4,5-Bisphosphate (PIP2) Signaling in Immune Cell Functions
Spatial Segregation of Phosphatidylinositol 4,5-Bisphosphate (PIP2) Signaling in Immune Cell Functions. Corey M. Johnson, et al. Immunol Endocr Metab Agents Med Chem. ;8(4):349-357. PMC2771939, Figure 1

Actin polymerization and reorganization of the actin cytoskeleton occurs upon triggering of multichain immune recognition receptors (MIRRs). The transduced signals activate intracellular signaling pathways, which are modulated by local PIP2 and PIP3 levels. Three PIP2-dependent pathways for regulation of the actin cytoskeleton are shown here. ERM proteins are membrane-microfilament linkers which when activated (membrane-bound to PIP2 by FERM domain), function in cell adhesion, migration, and morphology. When ERM proteins are deactivated (cytosolic), they allow morphology changes and formation of a mature immune synapse. Vav is localized to the membrane via its PH domain binding to PIP2 and PIP3, and through association with membrane-associated adaptor molecules such as the LAT-associated signalosome in T cells. Vav is an exchange factor for Rho GTPases (Rac, Cdc42), which regulate actin polymerization through different pathways. One important pathway is by activating WASP, which nucleates actin via the Arp 2/3 complex. The integrin LFA-1 is activated by “inside-out” signaling. Abbreviations are: TCR, T cell receptor; PIP2, phosphatidylinositol 4,5-bisphosphate; PIP3, phosphatidylinositol 3,4,5-trisphosphate; PH, pleckstrin homology; ERM, ezrin-radixin-moesin; FERM, band 4.1, ezrin, radixin, moesin; WASP, Wiskott-Aldrich syndrome protein; LAT, linker of activated T cells.

Possible Homo sapiens genes, matched automatically to the figure's text: RHO, LAT, CDC42
